Immune Oncology Model (SBML model, repository popellab/SPQSP_PDAC) (part 5 of 5)

- mw32106652_46d7_45fb_8954_0a8dc72f61f8 = mw4e4371b3_8430_479b_82d9_5947f1bfd1cc^mw89037ecb_49e4_4aa3_9c91_7750c27d348e / (1 + mw4e4371b3_8430_479b_82d9_5947f1bfd1cc^mw89037ecb_49e4_4aa3_9c91_7750c27d348e)
- mwdd13f486_0453_4977_a0f9_350d17d593dd = mw01bed6bb_a6cb_4354_9b4e_6961747cbb26 / (mw01bed6bb_a6cb_4354_9b4e_6961747cbb26 + mw04a79f8c_0045_4975_844e_0f8381f982b2)
- mw75a0f758_1cda_417d_8fae_856e80215c8a = mw145a61db_e302_41fc_a831_3cddc4ebd99b / (mw4f47ada8_d708_4e1f_a7f7_2c7e15cf7ffd + mw145a61db_e302_41fc_a831_3cddc4ebd99b)
- mw182f66cc_5d19_487b_9882_d75b8f6cb019 = mw51442474_e5cd_4ddd_a494_d27f28733f5c / (mw2a45a099_da97_4f11_8595_18bb099bdf35 + mw51442474_e5cd_4ddd_a494_d27f28733f5c)
- mw7e23928c_ca44_4baa_9ff6_a8363aa8a41d = mw51442474_e5cd_4ddd_a494_d27f28733f5c / (mwf8207780_f4df_4cf4_9ee4_7e2135cac35c + mw51442474_e5cd_4ddd_a494_d27f28733f5c)
- mw4e860ca5_896d_43b3_bda5_41d3c8204455 = mw51442474_e5cd_4ddd_a494_d27f28733f5c / (mw4a8ba375_6d4e_44b4_b997_3a0b3f409807 + mw51442474_e5cd_4ddd_a494_d27f28733f5c)
- mw1e2c505b_13b4_4138_ae85_b90bac59a4f8 = mw4250a215_c004_4b15_84c6_446c4f857e37 + mwe602a542_08d2_41a5_bf02_fd8f6d9311cf + mw38864ae4_2e5d_4037_ba5a_0c5059617715
- mw852490c2_c599_483f_8ebe_d370b6869c17 = mw8a5524a0_b29c_4696_ae26_6dfe0e12b092 / mwb17f0758_ef23_48cc_8573_d12854cb23c4 / (mw73106b21_a79b_439b_b58b_b10ad993c8a1 + mw8a5524a0_b29c_4696_ae26_6dfe0e12b092 / mwb17f0758_ef23_48cc_8573_d12854cb23c4)
- mw1176ccb1_d4f4_4a28_a22f_94045bae13b6 = mwc12110d0_386f_40ad_800b_826353cdc9fc * mw852490c2_c599_483f_8ebe_d370b6869c17 * mwabd77576_2716_47c3_9aa2_42cc03cf61f7 * mwa18901d7_9106_4fed_94dd_07b2e98c9d28 / mwb17f0758_ef23_48cc_8573_d12854cb23c4 / (mwa18901d7_9106_4fed_94dd_07b2e98c9d28 / mwb17f0758_ef23_48cc_8573_d12854cb23c4 + mw323c5698_f741_4a9d_8f24_cfb09cdb4765)

Parameters
mw93dbcabd_4337_463b_827c_8443c9095413 (k_cell_clear) = 0.1 1/day; mwa6ff7bf1_a341_4d0e_a749_c109c17a6db6 (cell) = 1 cell; mwc8c1e749_2cb5_46c5_af9a_38f9b176326d (day) = 1 day; mw4b57c5a5_55db_40ca_baea_4defbe6552d8 (D_cell) = 17 micrometer; mwd933280c_d58e_493f_a15f_93edbb7989a3 (vol_cell) = 2572.44 micrometer^3/cell; mw35b56116_8c80_4022_b6ec_62753100c047 (vol_Tcell) = 175.016 micrometer^3/cell; mw1a8db6ad_0c26_42c9_a8f7_c719a9c9a27e (Ve_T) = 1; mw5c364450_6cd0_4757_86b2_f226bb4c469f (V_Tmin) = 1e-06 milliliter; mwd76dab1b_ac84_484c_a246_d2b8cffb1ff0 (k_C1_growth) = 0.01 1/day; mw6b49180a_cee8_460d_aec8_4589645df32d (k_C1_death) = 0.003 1/day; mwf5d8568d_156e_4bc2_83e0_ab7738a219ae (initial_tumour_diameter) = 3.2 centimeter; mwceedca66_f56b_4b17_aa32_08eaecb9ff91 (K_initial) = 10300 cell
mw6d660e9f_9a1c_488c_86b0_3b4ec2db1cc1 (k_vas_growth) = 0.15 1/day; mw857aa2a4_758b_4667_8951_6295e829011e (k_vas_decay) = 0.004 1/day; mwdc88edbe_52ac_4a43_a0c5_be5d6cc8205d (k_vas_Csec) = 0.004 picogram/cell/day; mw6982780a_1be1_4383_87ce_83872e79bd5b (k_vas_deg) = 16.6 1/day; mw067fc2be_b65c_4193_bf82_3baeb6793580 (VEGF_50) = 2410 picogram/milliliter; mwf26cbf93_e5ec_496d_bfd1_471e975f1398 (div_Treg) = 1.16e+06; mwc3a88945_5041_4c91_8187_5b45618bb397 (n_CD4_clones) = 100; mw75455764_1bcd_4fae_beba_a1132b1ef992 (q_nCD4_LN_in) = 0.1 1/day; mw2da4fa4a_287b_42e0_844a_758208c86488 (q_Treg_LN_out) = 24 1/day; mwfb7b957b_8fe1_40f5_bd03_3305a9d7345d (q_nCD4_LN_out) = 2.88 1/day; mwde7ce5d2_3bcd_4086_88a7_803e6d4d6348 (k_Treg_act) = 5 1/day; mw397bd9c8_7505_42d9_9a0b_a7fa4f3919af (k_Treg_pro) = 0.05 1/day
mw8d21d034_ae30_4a5d_ae71_0998bc9dd880 (k_Treg_death) = 0.1 1/day; mw6e055116_b4ec_4f3f_b133_592c555b26e2 (k_Treg_pro_tumor) = 0.2 1/day; mw5a13b96c_514e_45e6_911d_701b30f857a0 (rho_Treg_max) = 1e+07 cell/milliliter; mw98cfb79d_52ad_45f9_944a_6a9423eb1f80 (q_Treg_P_in) = 2.436 1/minute; mw1622e3e5_f0e5_4111_8b91_ce0b27adcbf3 (q_Treg_P_out) = 24 1/day; mw5813ed5a_45c0_4fbc_a69d_9af2aee12ca3 (q_Treg_T_in) = 5.8e-05 1/(centimeter^3*minute); mw5c0afb1f_4baa_4356_934f_1cc0f5cda9ae (q_nCD4_P_in) = 0.1764 1/minute; mwde4e7845_fadd_49bc_b56b_05dee26de645 (q_nCD4_P_out) = 5.1 1/day; mw4583e203_1f68_4eec_8bd1_4a9a35e5a7fc (Q_nCD4_thym) = 1e+06 cell/day; mw160739ba_b63c_414c_8ef5_31f57ff20e25 (k_nCD4_pro) = 3.2e+08 cell/day; mw8eedaa17_60e0_49cc_ad4d_e6cf5e8db2af (K_nTreg_pro) = 1e+09 cell; mw80840144_042f_4e01_9e74_d9cc984fba60 (k_nTreg_death) = 0.002 1/day
mw644f2f37_83f9_4f75_aeb3_f0b36daa697d (f_nTreg) = 0.25; mwa1269b7b_bd58_4794_89b3_cbbcafb53b50 (k_Treg_CD8_exh) = 0.1 1/day; mwb5cdbd71_bb1e_40b8_8ca9_3534296a6b5b (k_CCL5_sec) = 2e-12 nanomole/cell/day; mwc7e2cc2f_49b7_4d71_9551_2289884912bf (k_CCL5_deg) = 1.5 1/day; mwd427fa85_7c7c_4a05_b0b8_b90dfcca663a (CCL5_50_Treg) = 0.15 nanomolarity; mw316fb82a_894a_4b12_9b85_582b58fa32ee (k_CCR5_Treg_rec) = 0.0001 1/(centimeter^3*minute); mwce0bc194_a330_4021_ae3b_1130f9246799 (div_CD8) = 1.11e+06; mw0e6944c6_7c3f_449d_bd7f_e1d43b8607b6 (n_CD8_clones) = 120; mw23b8a5ce_1e3f_4c3e_b2df_b6fa3e5b417d (q_nCD8_LN_in) = 0.076 1/day; mw49d8512e_a2ae_481b_8b4c_cf9b37a64c55 (q_CD8_LN_out) = 24 1/day; mwf28417b5_5350_464b_bdd8_f2b7b3e12a08 (q_nCD8_LN_out) = 1.8 1/day; mw2ce03118_d575_4e14_8d43_320459ae1060 (k_CD8_act) = 23 1/day
mw0836311a_6334_4f83_90f5_6420dba7164f (k_CD8_pro) = 1 1/day; mw19cbfb94_b7ff_47f9_88d0_e96f9d95c7a0 (k_T_activation_per_APC) = 0.0001 1/(day*cell); mw0454c68c_a3de_48eb_a16f_75f20d8ebe6f (n_T_expansion_burst) = 800; mwc9c64622_0bad_4084_86cb_06ca8adb47f6 (k_CD8_death) = 0.1 1/day; mw9e6a7ffc_444e_4047_b3d0_b22f8ef75a34 (q_CD8_P_in) = 2.436 1/minute; mw356e4eff_b757_4e54_8afa_9f272629eb73 (q_CD8_P_out) = 24 1/day; mw23d92bd4_bc80_4706_befa_52937c2b6795 (q_CD8_T_in) = 5.8e-05 1/(centimeter^3*minute); mw985259f1_057e_48e3_b01f_1bffa4d3afb2 (q_nCD8_P_in) = 0.1764 1/minute; mw68437a7d_f246_43ee_ad8a_97737301c9ab (q_nCD8_P_out) = 5.1 1/day; mw96ba6f9a_44f3_4e2b_b9d5_85a5995f4e25 (Q_nCD8_thym) = 3e+06 cell/day; mw17f35cbc_a5e4_433d_8564_ab05c4e8b32e (k_nCD8_pro) = 3.2e+08 cell/day; mw544f84ce_6d6f_4f20_8d8f_dd658d15647b (K_nCD8_pro) = 1e+09 cell
mw7466cc05_e0ee_4e80_9923_244aee561064 (k_nCD8_death) = 0.002 1/day; mw8086baaa_c8fa_4c8c_831d_0a301c5a4e1c (k_C_CD8_exh) = 0.1 1/day; mwdeb5bb56_7720_4161_ab61_deba6ded68de (k_C_CD8) = 2.2 1/day; mwecb56122_51c7_4016_8303_d5b5a07953a6 (k_stiff_CD8_exh) = 0.02 1/day; mweb760bf4_0ffa_403e_a54c_7ae1a1572a4a (k_CD8_basal_exh) = 0.05 1/day; mw21484f16_4d8d_4245_972b_c966178fdf4f (K_C_exh) = 1e+06 cell; mw97bc4537_025e_4108_a216_fde1d75f122e (k_CD8_exh_death) = 0.15 1/day; mwa1d705be_c073_4223_a3c7_121ec17efd75 (K_T_C) = 1.2; mw3bbaa631_eff3_484c_aee9_2bd856fbc692 (R50_Treg) = 0.31; mw1b848780_9309_469b_b4fb_19bc0e5d6d2d (v_T_search_volume) = 1e-05 millimeter^3/day; mwda47a807_c420_4d0b_9128_cff3d7003aeb (p_T_kill_per_contact) = 0.45; mwbb3e2c81_f43b_4346_9748_17473f52c3ac (k_APC_mat_cDC1) = 2 1/day
mw4578c907_0692_43e8_89fb_32230c37f20c (k_APC_mat_cDC2) = 1.5 1/day; mw3f75a07b_39a6_4a3b_be13_aa96345eca1b (k_APC_mig) = 4 1/day; mw089388b2_c1ce_429e_8922_32da15378f04 (k_APC_death) = 0.15 1/day; mw6f07544b_10c6_41dd_83bd_235d7b6646a9 (k_mAPC_death) = 0.3 1/day; mwb39ba652_83a0_4482_b22b_371758fd5cd3 (APC0_cDC1_T) = 540000 cell/milliliter; mw734fa8cd_b62f_4d95_b7e3_62981ce7bade (APC0_cDC2_T) = 2.16e+06 cell/milliliter; mw7e4e2146_2a3d_440a_9322_c19bde2a416a (APC0_cDC1_LN) = 240000 cell/milliliter; mw98b2c552_d149_4081_afe4_0ee984cf4fda (APC0_cDC2_LN) = 960000 cell/milliliter; mwad42c8fc_de95_4c66_9632_6e3c08af44b7 (n_sites_APC) = 10; mw47270a85_0472_403a_b168_9dbf3ca4fe0e (DAMP_50) = 10000 cell/day; mw6414b965_1f3a_4b23_86a6_3f630901c476 (TGFb_50_APC) = 0.07 nanomolarity; mwea1b1892_8e1c_460f_8042_c9193fdfb616 (kin) = 14.4 1/day
mw6f2310a0_d7e7_432e_a163_9031bd62ab3b (kout) = 28.8 1/day; mwbdcfa9b6_bd7d_4b98_9446_515a4f879d2a (k_P0_up) = 14.4 1/day/cell; mwb9248e99_27d4_42b5_9afe_4fe5d970216f (k_xP0_deg) = 2 1/day; mwbb97b348_c281_4fe2_b462_ae86ce245174 (k_P0_deg) = 17.28 1/day; mw59c5d152_641c_49aa_98f1_ecf2a189a1da (k_p0_deg) = 144 1/day; mwdbd8c0ed_cb21_47b8_981b_0d5d724997e4 (k_P0_on) = 144000 1/day/molarity; mw38bcacce_8c79_4585_a316_ae2091ebfdfb (k_P0_d1) = 1e-07 molarity; mwfea3a222_7795_4a2e_aa1d_35ab0898363f (p0_50) = 2.6455e-05 molecule/micrometer^2; mw66bb9679_6d32_49e8_88f2_ba2cbeaf876b (P0_C1) = 5.4e-13 mole/cell; mwd79b5bab_f2de_45bf_b461_44512714af35 (A_syn) = 37.8 micrometer^2; mw48725279_cf35_448f_be44_ce202cb0075e (A_Tcell) = 151.31 micrometer^2; mw12a67de7_31c2_4bd7_97f7_5742b369bcf4 (A_cell) = 907.92 micrometer^2
mw3ceb9d26_8bfd_41ea_875b_083fc63c1fe2 (A_APC) = 900 micrometer^2; mw16521763_712c_4174_bf12_5554d0d2000a (k_M1p0_TCR_on) = 1 1/(second*molecule/micrometer^2); mw37132c31_609a_4e33_979c_fc959802a841 (k_M1p0_TCR_off) = 1 1/second; mw9b74ec51_6ef0_403d_bd23_e03150cc8e66 (k_M1p0_TCR_p) = 1 1/second; mw95ba574a_71eb_4d94_8da9_26920a1b5141 (phi_M1p0_TCR) = 0.09 1/second; mw0fe62126_7953_433e_8375_eee14b763244 (N_M1p0_TCR) = 10; mw60ccc530_b752_4c1e_ae13_a70dfbc46401 (TCR_p0_tot) = 103.813 molecule/micrometer^2; mw4cce1ce4_04d0_4c7b_91c1_fe5fe96ee92e (k_P1_up) = 14.4 1/day/cell; mwaa6f1910_d375_4fb8_be2c_70e0dd066971 (k_xP1_deg) = 2 1/day; mwe980aaaf_b730_4551_a541_49c6ceb9bd56 (k_P1_deg) = 17.28 1/day; mwd6ed8fd1_a19b_4f74_9b89_0830ac658929 (k_p1_deg) = 144 1/day; mwdfd4387d_dc02_4fba_920c_e0fd55a387ed (k_P1_on) = 144000 1/day/molarity
mwdcbb892b_a7dd_4b2d_ae0b_e33ed0bd8f4e (k_P1_d1) = 1e-08 molarity; mw59973033_aa40_4672_beb5_e0d31696ca38 (p1_50) = 2.6455e-05 molecule/micrometer^2; mw78d8df08_db2a_4911_87eb_9c4d77e69ade (P1_C1) = 5.4e-13 mole/cell; mwbad87485_5bc0_40ec_8f4b_999fccd91eac (k_M1p1_TCR_on) = 1 1/(second*molecule/micrometer^2); mw0dfa48c9_1887_481e_830b_523fc783f623 (k_M1p1_TCR_off) = 1 1/second; mw574f868c_71aa_4a9e_a39b_0c10a86d8dfc (k_M1p1_TCR_p) = 1 1/second; mw98fc1a13_1660_4491_8e3d_0bee6feec8a5 (phi_M1p1_TCR) = 0.09 1/second; mw3d406cc3_567c_4932_bc0f_3feffb576ae1 (N_M1p1_TCR) = 10; mw0bdbc226_117f_4f5c_ba53_de7210cf9382 (TCR_p1_tot) = 103.813 molecule/micrometer^2; mw436345ca_90a1_46d5_8a73_5da4f507bdd3 (q_P_aPD1) = 8.8e-06 liter/second; mw28a1e5f4_98cf_47ad_9c1a_b2b8924b7776 (q_T_aPD1) = 8.52e-05 milliliter/second; mwa3c5b40d_ee3d_4066_80e1_cf5f69c7fff1 (q_LN_aPD1) = 3.25e-06 milliliter/second
mw60952ce4_ddf7_4c4d_8a34_68126e55ded7 (q_LD_aPD1) = 0.0015 1/minute; mw919ebf2d_36a8_470e_b29e_dea06811fbfe (k_cl_aPD1) = 0.37 liter/day; mw3066f00f_9f5b_4bb8_95d8_916295917bf0 (gamma_C_aPD1) = 0.61; mw8f310c01_baba_4b33_90f0_e1904a3d917b (gamma_P_aPD1) = 0.0452; mw7d6b743f_f445_499c_be6e_2507e8979f4b (gamma_T_aPD1) = 0.522; mw32ce9a94_75b1_427d_8527_93d1b71f91dc (gamma_LN_aPD1) = 0.2; mwaadc54b5_30b7_4eab_a23a_21cd50126f1c (q_P_aPDL1) = 5.56e-06 liter/second; mw29aab818_fa61_40b8_8be0_ce85ead4673b (q_T_aPDL1) = 8.52e-05 milliliter/second; mwad7872fb_a30b_4385_b70b_49cbf7b88eb6 (q_LN_aPDL1) = 3.25e-06 milliliter/second; mw27319cab_30ca_4d74_bec1_61cb3d891f74 (q_LD_aPDL1) = 0.0015 1/minute; mwab542d72_1e57_466e_bf46_bfe9cda7b98a (k_cl_aPDL1) = 0.33 liter/day; mwb7e056e4_7062_4f44_9e48_729f83cd4033 (gamma_C_aPDL1) = 0.7
mwb0d02263_efb6_40fb_b4c2_4fc96504b51f (gamma_P_aPDL1) = 0.057; mwa263d130_dc4b_44c6_abb5_4ebe776dc380 (gamma_T_aPDL1) = 0.522; mwfffc490f_d01a_4a34_98ea_db7ace9d7ff8 (gamma_LN_aPDL1) = 0.2; mwb5c1e0c0_f765_4d05_af69_20c31df15bab (k_cln_aPDL1) = 5.6 nanomole/day; mw98e30a07_3e77_486f_87ff_39c5e1bd8d8c (Kc_aPDL1) = 1.69 nanomole/liter; mw168219fd_f882_469b_bfcb_54200063a312 (q_P_aCTLA4) = 5.331e-06 liter/second; mw466016ad_1adb_4d1f_bf50_5c53911da51e (q_T_aCTLA4) = 8.52e-05 milliliter/second; mw140149d9_f4e0_4acf_8a62_a09814eeaa5b (q_LN_aCTLA4) = 3.25e-06 milliliter/second; mw0b6199b4_fc54_4ade_b016_68c978f8af79 (q_LD_aCTLA4) = 0.0015 1/minute; mw4066d499_af0c_4488_a904_bd2aa0cd818f (k_cl_aCTLA4) = 0.3276 liter/day; mw46dffa42_82df_4a70_aa6a_fcd0561cc4ad (gamma_C_aCTLA4) = 0.794; mwbab1b1c1_d315_4b1e_8832_901a3058585f (gamma_P_aCTLA4) = 0.062
mw52dd2792_792c_40bb_87bd_1af4e6d164d7 (gamma_T_aCTLA4) = 0.522; mw0f69a749_d283_4098_b354_7066b873a049 (gamma_LN_aCTLA4) = 0.2; mw629117cb_e608_44be_bd81_06c41f54f875 (kon_PD1_PDL1) = 0.06 1/(micromolarity*nanometer*second); mwb6491ea8_0dde_443e_a76f_5741ef6dcec4 (k_out_PDL1) = 50000 molecule/day; mwb5e72562_c08c_4a1a_a13d_3632a6cf2647 (k_in_PDL1) = 1 1/day; mwed5f33d4_0f8b_453c_ab23_049be3d6dd3b (r_PDL1_IFNg) = 6; mw392397e3_489c_4226_9511_33ee6a76c058 (kon_PD1_PDL2) = 0.08 1/(micromolarity*nanometer*second); mwa9ceb116_6de7_47e9_b125_fe7911922600 (kon_PD1_aPD1) = 670000 1/(molarity*second); mw49a0fc00_d5d8_4e5d_9a1b_b1694d3bccc8 (kon_PDL1_aPDL1) = 430000 1/(molarity*second); mw870d579f_eb01_4d4f_b56e_0167632aca29 (kon_CD28_CD80) = 0.133333 1/(micromolarity*nanometer*second); mwece7a370_fdeb_4ced_ac5f_6f30157b3e6b (kon_CD28_CD86) = 0.466667 1/(micromolarity*nanometer*second); mw5959b15f_0c06_4ec4_9045_ca73bdde6a89 (kon_CTLA4_CD80) = 0.333333 1/(micromolarity*nanometer*second)
mwcc1e4773_34c3_46d3_8fc7_8c5b2f486b88 (kon_CTLA4_CD86) = 0.666667 1/(micromolarity*nanometer*second); mwa3170aec_3b8a_468a_8074_0d5c0b637273 (kon_CD80_PDL1) = 0.106667 1/(micromolarity*nanometer*second); mw4fcb4ba9_e39a_4ac6_b6cb_274208b57afb (kon_CTLA4_aCTLA4) = 383000 1/(molarity*second); mw987dd5ad_d7b6_4b54_8a00_c55cd10d4344 (kon_CD80_CD80) = 0.000196667 1/(micromolarity*nanometer*second); mwf79b6a0a_a7c6_41cd_90bb_795a8825c71b (koff_PD1_PDL1) = 1.476 1/second; mw8f472aa8_8b77_403d_a6d1_596598fdab49 (koff_PD1_PDL2) = 0.552 1/second; mwce487545_3747_4eef_947c_0f287f2f772f (koff_PD1_aPD1) = 0.00268 1/second; mwc1f6c1ce_165e_4391_9b73_d47e664e1475 (koff_PDL1_aPDL1) = 0.000172 1/second; mw5607b2e3_6703_4fc3_8862_45435bcac82d (koff_CD28_CD80) = 1.6 1/second; mw1dad0762_1afe_407c_9e42_06d5725798fe (koff_CD28_CD86) = 28 1/second; mwfb2923d1_e19f_4c41_a0eb_f9ad536091da (koff_CTLA4_CD80) = 0.42 1/second; mw47531365_3c8a_4a27_a2c2_324ab6356ea4 (koff_CTLA4_CD86) = 5.2 1/second
mw6442f08d_498c_416a_b743_26c51bb7f544 (koff_CD80_PDL1) = 6.016 1/second; mwbae117bd_97e8_4b0b_8836_99c99ee9991a (koff_CTLA4_aCTLA4) = 0.0069706 1/second; mw0a61c161_4fc0_40d9_87a3_64f24163f758 (koff_CD80_CD80) = 0.01003 1/second; mw1be2d98d_75f4_4ae6_949a_ccd351f3daae (Chi_PD1_aPD1) = 33.3333 1/nanometer; mw345e7806_446f_4894_89cc_8dcb30b4bfdd (Chi_PDL1_aPDL1) = 33.3333 1/nanometer; mw384bb85b_e214_4f44_9bfe_6863c6fe235b (Chi_CTLA4_aCTLA4) = 33.3333 1/nanometer; mw8a0569d6_bdc2_4067_97e3_ebb9a9dbd117 (PD1_50) = 6 molecule/micrometer^2; mw272f8899_bc11_4521_8232_081ea60c243b (n_PD1) = 2; mw722bb36d_eca3_4873_a775_a720fa8422fb (CD28_CD8X_50) = 200 molecule/micrometer^2; mw4963a017_5a72_4e29_b65c_7177442ba2ee (n_CD28_CD8X) = 2; mweaa9d99a_0c78_4714_aa6b_583149abd560 (CD8_PD1_total) = 27900 molecule; mw1c4fd5bf_f5f7_4422_a226_1e907d3ed953 (CD8_CD28_total) = 184000 molecule
mw74f5b14d_5bcd_4585_b68f_ce304e4e1a8f (CD8_CTLA4_syn) = 8000 molecule; mw508eeede_2a71_4d31_9fc6_3180639cc753 (CD8_PDL1_total) = 83700 molecule; mw0956df1b_61c2_4f93_981c_266ce3cdebca (C1_PDL1_base) = 120000 molecule; mw06759290_aad7_437b_84c7_d7117a24b953 (r_PDL2C1) = 0.07; mw4f359e5f_f579_429c_a25c_9d9614f9a158 (C1_CD80_total) = 80000 molecule; mwa3dfa721_1e9f_4927_863a_62fe886d3f5f (C1_CD86_total) = 860000 molecule; mw4ad9c28e_c19c_45ce_b888_1add5c11229d (APC_PDL1_base) = 120000 molecule; mwdc76374d_48ce_4e9c_9172_8e3abe856538 (r_PDL2APC) = 0.07; mwafb0f21e_fc9b_4078_b92a_c8fb99e012f3 (APC_CD80_total) = 80000 molecule; mwe1806f0d_46a2_4add_b85e_b36c49c119fe (APC_CD86_total) = 860000 molecule; mwc7980855_c475_4c43_958c_32fb1d585139 (k_Th_act) = 10 1/day; mw513d6148_6b7d_47a5_8214_ae8cd6478d58 (k_Th_to_Treg) = 0.022 1/day
mw052dac3a_875c_4702_a0c6_67043ab8026c (k_CD4_pro) = 1 1/day; mwd7e6e920_5829_4763_802d_4ec8112b90c6 (k_CD4_death) = 0.1 1/day; mw5406a964_9b34_4425_9478_1d839f091548 (K_C2_recruit) = 2.02e+07 cell^2; mw8b9a7e2a_8e24_4206_aca7_a0b1168bdae8 (k_Th_pro_tumor) = 0.15 1/day; mw7ca35516_6e50_4b10_82d8_3e980375df90 (rho_Th_max) = 5e+06 cell/milliliter; mwe405203b_95aa_4800_9f51_d75cee07f3a5 (k_IL2_deg) = 0.0907984 1/minute; mw92b65a66_647f_4f15_bbf0_3bd3227d5604 (k_IL2_sec) = 1e-11 nanomole/cell/hour; mwa6886c46_844c_4518_bc7a_9c178076570a (k_IL2_cons) = 5e-11 nanomole/cell/hour; mw5596f303_6e71_4c02_bd71_35550abd3f04 (IL2_50) = 0.32 nanomolarity; mw9e6e3f6e_4722_47a1_8314_b97bf8b8b54b (IL2_50_Treg) = 0.32 nanomolarity; mw7d4ed110_ee79_47e3_be54_411972c2bf1c (w_IL2_CD8) = 1; mw9bf8f197_70fb_45ce_a1a3_2437ddc43e89 (w_IL2_Treg) = 1
mw97d2e8b0_f22b_4fd8_aff5_77c1ae9461ac (N_div_base) = 2; mw8ecfe944_89b4_439d_9d62_c33cf273380f (N_div_costim) = 3; mwe0122594_5247_4fc0_8254_6903c0985d34 (N_IL2_CD8) = 11; mwa3e9480f_3d14_4019_8187_0f7063dcc03c (N_IL2_CD4) = 8.5; mwec0d9115_ad79_4bdf_bd90_ec2c0011001e (k_IFNg_Tsec) = 4e-12 nanomole/cell/day; mw51e0d0b8_0276_4527_8744_6cd811d5234f (k_IFNg_Thsec) = 802.952 1/day; mw5e2f21e2_32ac_434b_a6c1_42cd218207c6 (k_IFNg_deg) = 7.68 1/day; mwa0c0c057_f366_4f99_b8ca_cbde43cfd6a7 (IFNg_50_ind) = 2.96 picomolarity; mw8d95ba30_547d_48fa_8ce8_dce0ba4736d6 (k_TGFb_Tsec) = 1.2e-10 nanomole/cell/day; mw7f3f1882_c84c_4f07_9455_5dcfbbbb453f (k_TGFb_deg) = 14.3 1/day; mw389b2155_6cbf_46ab_945e_c5870d26bd51 (TGFb_baseline) = 0.016 nanomolarity; mwe23d6504_044f_4a6e_82dc_b3138cd85e77 (TGFb_50) = 0.07 nanomolarity
mwfc4310e5_f307_4485_89da_3129912f63d0 (TGFb_50_Teff) = 0.14 nanomolarity; mw8b191304_3826_492d_8d9e_8ba4398d0152 (k_CCL2_sec) = 2e-10 nanomole/cell/day; mwb185a9fe_6f54_4d48_903a_76d87c4ad59a (k_CCL2_deg) = 0.06 1/hour; mwf607d492_b628_4198_9bb2_276cbba89ab8 (CCL2_50) = 0.23 nanomolarity; mw97a08c44_c2ec_4588_b8ee_ba183859624b (k_MDSC_rec) = 35000 cell/(milliliter*day); mw6beaf338_8ff2_4e11_85ff_cfd73cb5a994 (k_MDSC_death) = 0.07 1/day; mwf9241c56_5167_4324_a5b4_b11718571bd1 (k_NO_deg) = 135 1/day; mw46eed485_5283_4a1b_8a9b_511ea4968b5a (k_ArgI_deg) = 0.173 1/day; mw324b86aa_9658_4766_ac2c_ab1730063a19 (k_NO_sec) = 4.8e-07 nanomole/cell/day; mw7334ea7b_c461_44fa_a9be_7d478a752667 (k_ArgI_sec) = 1.1e-10 nanomole/cell/day; mw59cdf085_49c0_4c3a_9456_801f9e1811b1 (ArgI_50_Teff) = 0.42 nanomolarity; mw26f7f8f6_f1b9_4ca6_9391_a12849a031b2 (NO_50_Teff) = 1.5 nanomolarity
mwd3bdeafc_44d0_4fe3_af4f_0966e3a83fe4 (ArgI_50_Treg) = 0.36 nanomolarity; mwdb9401f4_e108_49f7_81b3_e68565178896 (k_Mac_rec) = 450000 cell/(milliliter*day); mw261950e5_51bc_457c_9f5b_20cb3fbd823f (k_Mac_death) = 0.02 1/day; mw178aafea_c2b9_41ec_92ff_3e37c652a81c (k_TGFb_Msec) = 2e-11 nanomole/cell/day; mw574e8c63_8223_40b8_941c_8578e599b164 (k_vas_Msec) = 1.7e-05 picogram/cell/day; mw675265b6_b8ce_44e7_a3d0_4ba375f4aa6c (k_IL12_sec) = 8.5e-12 nanomole/cell/day; mwbfb8123a_65be_4c93_bee4_2db68152d38f (k_IL12_Msec) = 5e-13 nanomole/cell/day; mwb3d4354a_7567_49ae_97ea_de09a5e3fd33 (k_IL12_deg) = 0.0231 1/hour; mwfafeb4b4_e780_443f_bc4c_42a097c410a9 (k_IL10_sec) = 3e-12 nanomole/cell/day; mw54a0315d_8c1e_46ba_80bd_19b1f00c26c0 (k_IL10_deg) = 4 1/day; mw16dd17ba_cfdf_438f_9d52_51ec64ad039a (k_M2_pol) = 0.1 1/day; mw55ef43bd_07e4_421f_8bc8_0be5e39f2a9d (k_M1_pol) = 0.045 1/day
mw1d0a5425_448c_41d6_af92_77d327a1c577 (IL10_50) = 8 picomolarity; mw5cc10257_47fd_49da_bb0b_fa35fde38e81 (IL12_50) = 15 picomolarity; mw25f031a3_2697_4c48_8b7c_a454ca1c59f4 (IFNg_50) = 1000 picomolarity; mw70afec96_38f9_4f85_971a_ed59eecd6e20 (k_M1_phago) = 0.33 1/day; mwf71e4ac0_022b_4a79_86f5_4df70ada5dfe (vol_Mcell) = 4849.05 micrometer^3/cell; mw7653458e_614f_4dae_b2d1_734c30747cee (kon_CD47_SIRPa) = 0.0625 1/(micromolarity*minute*nanometer); mwd0ad8267_55ee_418c_9bd4_17db9f3df52d (koff_CD47_SIRPa) = 0.3 1/minute; mw730e82fc_ecd6_45ba_9aeb_46e96ea40507 (SIRPa_50) = 37 molecule/micrometer^2; mw298edfb5_1e94_4d8d_9ad1_4ed50ffe6bd7 (n_SIRPa) = 2; mw341f4d0a_3c3d_4b23_944b_b3980abe085f (C_CD47) = 400 molecule/micrometer^2; mw5b53bc01_eea3_4e09_91db_a70528232175 (M_PD1_total) = 12500 molecule; mw29cdb603_cb26_4b4b_987a_18942670934a (M_SIRPa) = 100 molecule/micrometer^2
mw7fad76f8_0e3b_46db_8102_6ee26aa9156d (A_Mcell) = 1385.44 micrometer^2; mwd7aa1641_8610_4a72_8c8a_4d64278cef19 (IL10_50_phago) = 270 picomolarity; mw31f0facd_a485_4989_aba2_d3b7cd35248c (K_M1_phago) = 2; mw43b277e9_785b_4a00_aacf_7a80359cc3ea (k_CAF_encounter) = 1e+06 cell/(milliliter*day); mwb9e71337_680c_4102_aa63_b7fd09e1fb18 (k_CAF_const) = 2e+06 cell/milliliter; mw03f01aa9_6ec6_4fc7_b44b_a33542c16435 (k_PSC_to_myCAF) = 0.4 1/day; mw9621bd6a_c091_4375_b446_972f301fbb15 (k_PSC_to_iCAF) = 0.2 1/day; mwde808aa1_a7cc_44ce_9f33_084a6106e3c3 (k_PSC_to_apCAF) = 0.01 1/day; mw30590c79_5d57_4ecb_96e5_1dad19fd9590 (k_iCAF_to_myCAF) = 0.1 1/day; mw5be38264_d498_4fb1_b462_1d4ec4c53a10 (k_myCAF_to_iCAF) = 0.05 1/day; mwbb546602_e0de_466b_a3e4_44b6de2cdc0e (k_myCAF_prolif) = 0.15 1/day; mw2408147c_3f58_4ef3_a7fb_ed247595b73b (k_iCAF_prolif) = 0.1 1/day
mwc042046c_74e3_4382_ae2c_96f576694232 (k_apCAF_prolif) = 0.05 1/day; mw10b8fca1_0f9c_4ace_8f47_a19a1a0636c0 (f_stroma_max) = 3; mw2bca162f_5d2f_4618_bae6_9f75e0765007 (k_col_myCAF_sec) = 5e-09 milligram/(cell*day); mw6928f436_d683_4b84_bf90_858ecf11bd68 (f_col_basal) = 0.5; mw7304dbc3_3772_4fe4_8a1e_4c4ab65417da (TGFb_50_CAF_act) = 0.07 nanomolarity; mwafb76ae7_b737_4850_8745_81eb45c95d59 (TGFb_50_col_sec) = 0.07 nanomolarity; mwe163e8f3_a985_42e9_ac3b_8c63776759d3 (k_col_deg) = 0.007 1/day; mwb82748b9_50e0_49de_9000_bb88155e62e6 (k_MMP_M2) = 1e-08 milliliter/(cell*day); mw9fd362a3_a070_4731_adca_83e37efcd4cc (rho_collagen) = 0.025 gram/milliliter; mw3a272674_990f_4a5f_86d2_664199c143ff (k_qpsc_death) = 0.0165 1/day; mwfaf32bbb_5af0_4e26_ae23_5072994693be (k_iCAF_death) = 0.0165 1/day; mwd4218768_ed07_4c63_b0a5_7348f73b508e (k_myCAF_death) = 0.0165 1/day
mw16780fab_5dfb_46e4_9852_6a3e7fe61f47 (k_apCAF_death) = 0.0165 1/day; mw39602042_d219_4ad3_a050_9d0365837bfd (d_pore_ref) = 3.5 micrometer; mw28568e03_5cc4_44bc_8502_3cff7a9d37e2 (phi_col_ref) = 0.12; mw0abd9dcf_a6cc_4b23_a85c_91054130e8d5 (d_crit_T) = 2.3 micrometer; mw547a97b9_c73c_4c0e_9ea2_4648fc5f68b9 (d_crit_APC) = 2.1 micrometer; mw64dff5f3_5992_4649_a708_338186926b67 (n_pore) = 4; mwb0ae2e57_653f_4288_bc4c_16cfbd6a7c99 (E_ref) = 1; mw53d075aa_b530_453d_9779_99dd4003e9ed (n_stiff) = 1.8; mw4e11a13b_a7c6_4c1e_a645_f360295a888c (E_50_Texh) = 4; mw9424c0d4_eef3_4980_a9fd_23cafa1fb9fa (n_Texh) = 1; mw9b767aeb_c221_4906_ac91_c4767416e3ab (E_50_fib) = 5; mwcf2c3b60_e80b_4f40_bc6d_2f18027369b8 (n_fib) = 1
mw123861c9_9dfd_4627_b237_67b17528c2de (phi_col_50_Kmax) = 2; mw42d7fa38_bfd3_4102_9c58_73764bc3c185 (K_stiff_niche) = 100000 cell; mwcc0a11bd_625e_471e_9d84_f4c8a8699fdd (k_stroma_support) = 1; mw2afb1a13_3e73_46a6_9c23_eb0dc17fcb58 (vol_qPSCcell) = 1600 micrometer^3/cell; mw7a9feaa2_5578_4700_831d_a3b976675da3 (vol_iCAFcell) = 1600 micrometer^3/cell; mw3c15a65b_6f2c_4759_ab3a_714e6854d3da (vol_myCAFcell) = 1600 micrometer^3/cell; mw037f2028_a7c6_4a77_998b_0a329bccc578 (vol_apCAFcell) = 1600 micrometer^3/cell; mw241104c7_f13e_41af_825f_2ef52897d3ae (k_CXCL12_sec_iCAF) = 1e-10 nanomolarity*liter/(cell*day); mwe9cc1c4e_6a91_4213_84be_77ddb46dd7ae (k_CXCL12_deg) = 2 1/day; mw4f47ada8_d708_4e1f_a7f7_2c7e15cf7ffd (CXCL12_50_Texcl) = 2 nanomolarity; mwb66c7a66_0ff3_4837_a51c_fcb201be5240 (k_IL6_sec_iCAF) = 4e-11 nanomolarity*liter/(cell*day); mwf858b573_2ceb_48af_84d2_928e4171ccd2 (k_IL6_deg) = 10 1/day
mw2a45a099_da97_4f11_8595_18bb099bdf35 (IL6_50_MDSC) = 0.015 nanomolarity; mwf8207780_f4df_4cf4_9ee4_7e2135cac35c (IL6_50_M2) = 0.015 nanomolarity; mw4a8ba375_6d4e_44b4_b997_3a0b3f409807 (IL6_50_iCAF) = 0.015 nanomolarity; mw3a299b9e_7b8d_4660_86a6_98f52e59ddf5 (f_IL6_iCAF) = 3; mwf0cbe124_3b16_41ed_9250_04fbd44663b5 (k_IL1_sec) = 1e-12 nanomole/(cell*day); mwaf97a46b_cbcc_45f3_985b_3ba8243fabed (k_IL1_deg) = 6.93 1/day; mw1c1a2f11_3091_46ee_8a61_fd0a867b9445 (IL1_50) = 0.01 nanomolarity; mw89037ecb_49e4_4aa3_9c91_7750c27d348e (n_IL1) = 1; mw0cfba0de_2b94_40f4_aa2c_ebf7066b1852 (TGFb_50_IL1R1) = 0.07 nanomolarity; mw5a5cb673_5794_4ad0_af4f_60f395ca013b (Emax_IL1R1) = 9; mw51431545_4d3d_4330_ad14_035e1199dc95 (k_vas_myCAF_sec) = 0.005 picogram/(cell*day); mwe7d56d0f_515b_46f6_9557_92b4cd2534fb (k_P1_up_apCAF) = 1.44 1/(cell*day)
mw8f83d5bd_62c5_4f06_9f73_a1454deef5b3 (k_apCAF_Treg) = 0.03 1/day; mwdc7d4c48_06d6_4804_8c49_cbe114adcc3c (K_apCAF_Treg) = 1e+07 cell; mw04a79f8c_0045_4975_844e_0f8381f982b2 (P1_50_apCAF) = 1e-09 molarity; mw1f3749d5_8e87_486e_a4f0_199ef2b76b1e (k_TGFb_sec_myCAF) = 1e-09 nanomolarity*liter/(cell*day); mwf4ef1e39_b2bd_4512_a843_ce3f8636fe07 (k_CXCL12_sec_cancer) = 5e-11 nanomolarity*liter/(cell*day); mw5bdd769e_dbc8_4782_8fc9_57ba7558448d (k_CCL5_sec_iCAF) = 1e-10 nanomole/cell/day; mw658d6c56_22f6_47b1_ae3b_51c28d7660bf (k_GVAX_clearance) = 0.1 1/day; mw9859a454_bd4f_4812_86aa_e701ef22574b (V_ID_volume) = 0.0001 liter; mw79c1ddcf_1e33_4a3d_8b55_1953b39ca133 (k_GMCSF_prod) = 1e-08 nanomolarity/cell/day; mwfa7dda3d_a198_465c_b5d1_4e35bcb5dc11 (k_GMCSF_deg) = 5 1/day; mw4439b8c5_bf6c_44aa_a8c2_85d56e8f07bd (k_APC_recruit_ID) = 100000 cell/day; mw73106b21_a79b_439b_b58b_b10ad993c8a1 (EC50_GMCSF) = 0.00294005 nanomolarity
mwc12110d0_386f_40ad_800b_826353cdc9fc (k_APC_mature_ID) = 2.72806 1/day; mw77b20c42_4a03_4564_ab27_437829d2e02f (k_APC_mig_ID_LN) = 0.7 1/day; mw33d9a055_67b8_4b7f_a95c_d78b6df699e9 (k_APC_death_ID) = 0.1 1/day; mw9a31a057_c1a1_4ecf_9c9d_9a225984b976 (sigma_P1_per_mAPC) = 1e-09 nanomole/cell; mw323c5698_f741_4a9d_8f24_cfb09cdb4765 (EC50_P1_mature) = 10 nanomolarity; mw978a2092_c8cf_4fa9_8f17_b0c861f18e89 (K_APC_ID) = 1e+06 cell; mw7150b9bf_16b3_45c1_968d_77028d9f2394 (k_APC_recruit0) = 100 cell/day; mw8014c40b_5de6_4cf0_bf24_f4ab90755bb0 (k_mAPC_death_ID) = 0.7 1/day; mw0912929a_b1ae_4bdf_bba7_7e541341a9d5 (y_Ag_per_cell) = 1.7e-08 nanomole/cell; mwb1f3b556_187e_4b2e_b0ec_4e3415898983 (k_P1_deg_ID) = 10 1/day; mwfadbc22d_2685_4e67_9189_f539ca30b55d (K_APC_mig) = 100000 cell; mw9b1e78fb_263c_4057_87f7_d013c5d05b98 (k_Cy_clear) = 0.5 1/day
mwb9ac63bc_6d31_4c77_a651_f4f79d890820 (k_Cy_Treg_deplete) = 0.5 1/day; mw87af334b_a7a9_4495_8105_aed2db905c4d (Cy_50_Treg) = 50 milligram

Initial assignments
- mw83156735_a01c_43c2_91e8_6be85492e394 = mweaa9d99a_0c78_4714_aa6b_583149abd560 / mw48725279_cf35_448f_be44_ce202cb0075e
- mwdb1a7ebf_aaec_4440_ba09_272192d00b39 = mw1c4fd5bf_f5f7_4422_a226_1e907d3ed953 / mw48725279_cf35_448f_be44_ce202cb0075e
- mw8db37a24_a197_42f0_ab4b_84b33047bcb5 = mw74f5b14d_5bcd_4585_b68f_ce304e4e1a8f / mw48725279_cf35_448f_be44_ce202cb0075e
- mwd9588e63_e035_4341_90dc_7cc0c7ca78a8 = mw508eeede_2a71_4d31_9fc6_3180639cc753 / mw48725279_cf35_448f_be44_ce202cb0075e
- mw8bef91e7_9a71_419e_acc3_bd1bec64ee58 = mw0956df1b_61c2_4f93_981c_266ce3cdebca / mw12a67de7_31c2_4bd7_97f7_5742b369bcf4
- mwb5f5e3a7_e85e_45ac_89ad_5bbaede08dd2 = mw0956df1b_61c2_4f93_981c_266ce3cdebca * mw06759290_aad7_437b_84c7_d7117a24b953 / mw12a67de7_31c2_4bd7_97f7_5742b369bcf4
- mw68475ce7_f37f_4f45_93c4_bae835723bc7 = mw4f359e5f_f579_429c_a25c_9d9614f9a158 / mw12a67de7_31c2_4bd7_97f7_5742b369bcf4
- mwd58f8851_5aa8_4373_b311_cbb9df9ac394 = mwa3dfa721_1e9f_4927_863a_62fe886d3f5f / mw12a67de7_31c2_4bd7_97f7_5742b369bcf4
- mw1dfa5df6_443a_4f5b_b23e_4b809dbeb4d4 = mweaa9d99a_0c78_4714_aa6b_583149abd560 / mw48725279_cf35_448f_be44_ce202cb0075e
- mwfec975dd_133c_46e2_98f0_eb8a03cc696c = mw1c4fd5bf_f5f7_4422_a226_1e907d3ed953 / mw48725279_cf35_448f_be44_ce202cb0075e
- mwb6482678_2cc2_434a_bb26_08b81531d2ba = mw74f5b14d_5bcd_4585_b68f_ce304e4e1a8f / mw48725279_cf35_448f_be44_ce202cb0075e
- mwaad326be_813e_457d_99b1_31716ad872db = mw508eeede_2a71_4d31_9fc6_3180639cc753 / mw48725279_cf35_448f_be44_ce202cb0075e
- mw2ea13c9a_43be_4345_8d57_49365abfd8b8 = mw4ad9c28e_c19c_45ce_b888_1add5c11229d / mw3ceb9d26_8bfd_41ea_875b_083fc63c1fe2
- mw4cd14ddd_a998_4be1_b509_80ab75b14add = mw4ad9c28e_c19c_45ce_b888_1add5c11229d * mwdc76374d_48ce_4e9c_9172_8e3abe856538 / mw3ceb9d26_8bfd_41ea_875b_083fc63c1fe2
- mw4c659ea5_1579_48d4_b550_a4dbc5f28100 = mwafb0f21e_fc9b_4078_b92a_c8fb99e012f3 / mw3ceb9d26_8bfd_41ea_875b_083fc63c1fe2
- mwd17b4e6b_f93f_42b7_9c46_af00606b69e4 = mwe1806f0d_46a2_4add_b85e_b36c49c119fe / mw3ceb9d26_8bfd_41ea_875b_083fc63c1fe2
- mwaaed8dd3_062b_4a3f_8ae9_ed0d5e5cf2fd = mw5b53bc01_eea3_4e09_91db_a70528232175 / mw7fad76f8_0e3b_46db_8102_6ee26aa9156d
- mw07d32f5c_ca12_4aea_ab73_86f6e19ed5be = mw29cdb603_cb26_4b4b_987a_18942670934a
- mw2998a5c3_b701_443a_9dc0_a35e70fb67bd = mw4f359e5f_f579_429c_a25c_9d9614f9a158 / mw12a67de7_31c2_4bd7_97f7_5742b369bcf4
- mw09fb8181_003d_45c5_a7e9_07f0b2a9acee = mw0956df1b_61c2_4f93_981c_266ce3cdebca / mw12a67de7_31c2_4bd7_97f7_5742b369bcf4
- mw03601d96_ca1a_4505_bc03_f2a6777d7f67 = mw0956df1b_61c2_4f93_981c_266ce3cdebca * mw06759290_aad7_437b_84c7_d7117a24b953 / mw12a67de7_31c2_4bd7_97f7_5742b369bcf4
- mw371f78f4_9da6_4175_88cf_02bbbd225558 = mw341f4d0a_3c3d_4b23_944b_b3980abe085f

Events
- Event_1: when mwc32fa7e7_85c8_4a5b_b642_bae234fef46b < 0.5 * mwa6ff7bf1_a341_4d0e_a749_c109c17a6db6, set mw3d85adc7_1e02_42c8_b03b_63bd7f71d266 = 0.01 * mwa6ff7bf1_a341_4d0e_a749_c109c17a6db6
- Event_2: when mw22786049_2a9d_40e4_9aff_093d3dc5ba86 < 0.5 * mwa6ff7bf1_a341_4d0e_a749_c109c17a6db6, set mw22786049_2a9d_40e4_9aff_093d3dc5ba86 = 0.01 * mwa6ff7bf1_a341_4d0e_a749_c109c17a6db6